Non-hydrolytic bond cleavage: reactions of human microbiome metabolites

Source: MiMeDB, the Microbial Metabolites Database

Reactions (main precursor => main product)
L-Tryptophan => Indole; enzyme: Tryptophanase; found in 1 microbe, among them Escherichia coli; source PathBank
L-Cysteine => Hydrogen sulfide; enzyme: Tryptophanase; found in 1 microbe, among them Escherichia coli; source PathBank